Regulon: Sauraur_010100014735 regulon
Species: Staphylococcus aureus subsp. aureus USA300_TCH1516
Database: Abasy Atlas

Targets (16):
- arcR (USA300HOU_2631), transcriptional regulator
- USA300HOU_1493, sensor histidine kinase SrrB
- Sauraur_010100006836, L-lactate dehydrogenase
- ldh1 (USA300HOU_0251), L-lactate dehydrogenase
- Sauraur_010100014725, arginine/ornithine antiporter
- Sauraur_010100014735, transcriptional regulator
- Sauraur_010100000654, response regulator protein
- Sauraur_010100014730, carbamate kinase
- USA300HOU_1494, response regulator SrrA
- USA300HOU_2634, ornithine carbamoyltransferase
- USA300HOU_2635, arginine deiminase
- USA300HOU_2013, leukocidin subunit
- USA300HOU_0610, alcohol dehydrogenase
- Sauraur_010100000649, staphylococcal respiratory response protein, SrrB
- USA300HOU_2632, carbamate kinase
- USA300HOU_2633, APC family amino acid-polyamine-organocation transporter
